O-phospho-L-seryl-tRNACys:hydrogen sulfide 2-aminopropanoate transferase
KEGG reaction R08577
Also called: O-phosphoseryl-tRNA(Cys):hydrogen-sulfide 2-amino-2-[tRNA(Cys)-carbonyl]ethyltransferase

## Equation
O-Phosphoseryl-tRNA(Cys) + Hydrogen sulfide <=> L-Cysteinyl-tRNA(Cys) + Orthophosphate

## Compounds
* Orthophosphate (C00009, H3PO4)
* Hydrogen sulfide (C00283, H2S)
* L-Cysteinyl-tRNA(Cys) (C03125, C18H26N6O11PSR(C5H8O6PR)n)
* O-Phosphoseryl-tRNA(Cys) (C17022, C13H23NO15P2R2(C5H8O6PR)n)

## Substrate-product pairs
* L-Cysteinyl-tRNA(Cys) / O-Phosphoseryl-tRNA(Cys) (RC02948)

## Pathways
* Aminoacyl-tRNA biosynthesis (map00970)

## Enzymes
* O-phospho-L-seryl-tRNA:Cys-tRNA synthase (EC 2.5.1.73)

## Orthologs
* Sep-tRNA:Cys-tRNA synthetase (sepcysS, K06868)

## Comment
* Sep-tRNA:Cys-tRNA synthetase

## Cross-references
* RHEA: 25689
